An enzyme

[Reaction]
S-adenosyl-L-methionine + 8-ethyl-12-methyl-3-vinylbacteriochlorophyllide d = S-adenosyl-L-homocysteine + 8,12-diethyl-3-vinylbacteriochlorophyllide d

[Reactions in KEGG]
8-Ethyl-12-methyl-3-vinylbacteriochlorophyllide d + S-Adenosyl-L-methionine <=> 8,12-Diethyl-3-vinylbacteriochlorophyllide d + S-Adenosyl-L-homocysteine (R11507)

[Substrates]
S-adenosyl-L-methionine; 8-ethyl-12-methyl-3-vinylbacteriochlorophyllide d

[Products]
S-adenosyl-L-homocysteine; 8,12-diethyl-3-vinylbacteriochlorophyllide d

[Pathways]
Porphyrin metabolism (map00860)
Biosynthesis of secondary metabolites (map01110)

The enzyme described above: bacteriochlorophyllide d C-121-methyltransferase
EC 2.1.1.331
Class: Transferases > Transferring one-carbon groups > Methyltransferases
Systematic name: S-adenosyl-L-methionine:8-ethyl-12-methyl-3-vinylbacteriochlorophyllide-d C-121-methyltransferase
Also called: bchR (gene name)

[Comment]
This enzyme, found in green sulfur bacteria (Chlorobiaceae) and green flimentous bacteria (Chloroflexaceae), is a radical S-adenosyl-L-methionine (AdoMet) enzyme and contains a [4Fe-4S] cluster. It adds a methyl group at the C-121 position of bacteriochlorophylls of the c, d and e types. This methylation plays a role in fine-tuning the structural arrangement of the bacteriochlorophyll aggregates in chlorosomes and therefore directly influences the chlorosomes absorption properties.

[Orthologs]
bacteriochlorophyllide d C-12(1)-methyltransferase (bchR, K13602)

[History]
EC 2.1.1.331 created 2016

[References]
Gomez Maqueo Chew A et al. Bacteriochlorophyllide c C-8(2) and C-12(1) methyltransferases are essential for adaptation to low light in Chlorobaculum tepidum. J Bacteriol 189:6176-84 (2007) PMID:17586634
